C1c-C1y:O1a+*-*+O2x:C1b+C1c-C1b+C1y; O1a-O2x:*-C1y:C1c-C1y
KEGG reaction class RC01757 (atom-type changes at the reaction centre, the different atoms and the matched atoms)

## Substrate-product pairs
5,6-EET / 5,6-DHET
8,9-EET / 8,9-DHET
11,12-EET / 11,12-DHET
14,15-EET / 14,15-DHET
Hepoxilin B3 / Trioxilin B3
9(10)-EpOME / 9,10-DHOME
12(13)-EpOME / 12,13-DHOME
9,10-Epoxystearate / 9,10-Dihydroxystearate
9,10-Epoxy-18-hydroxystearate / 9,10,18-Trihydroxystearate

## Reactions
Hepoxilin B3 + H2O <=> Trioxilin B3 (R07037)
14,15-EET + H2O <=> 14,15-DHET (R07108)
11,12-EET + H2O <=> 11,12-DHET (R07109)
8,9-EET + H2O <=> 8,9-DHET (R07110)
5,6-EET + H2O <=> 5,6-DHET (R07111)
12(13)-EpOME + H2O <=> 12,13-DHOME (R07121)
9(10)-EpOME + H2O <=> 9,10-DHOME (R07122)
9,10-Epoxy-18-hydroxystearate + H2O <=> 9,10,18-Trihydroxystearate (R09464)
9,10-Epoxystearate + H2O <=> 9,10-Dihydroxystearate (R09465)

## Pathways
Cutin, suberine and wax biosynthesis (rn00073)
Arachidonic acid metabolism (rn00590)
Linoleic acid metabolism (rn00591)
Metabolic pathways (rn01100)

## Orthologs
soluble epoxide hydrolase / lipid-phosphate phosphatase [EC:3.3.2.10 3.1.3.76] (K08726)
